# ABC-type lipopolysaccharide transporter
EC 7.5.2.5
Class: Translocases > Catalysing the translocation of carbohydrates and their derivatives > Linked to the hydrolysis of a nucleoside triphosphate
Systematic name: ATP phosphohydrolase (ABC-type, lipopolysaccharide-exporting)
Also called: lptB (gene name); lipopolysaccharide transport system; lipopolysaccharide-transporting ATPase

## Reaction
* ATP + H2O + lipopolysaccharide[side 1] = ADP + phosphate + lipopolysaccharide[side 2]

## Substrates
* ATP; H2O; lipopolysaccharide[side 1]

## Products
* ADP; phosphate; lipopolysaccharide[side 2]

## Comment
* An ATP-binding cassette (ABC) type transporter, characterized by the presence of two similar ATP-binding domains/proteins and two integral membrane domains/proteins. Does not undergo phosphorylation during the transport process. The enzyme, characterized from the bacterium Escherichia coli, functions as part of the lipopolysaccharide (LPS) export system, a seven protein system that translocates LPS from the inner- to the outer membrane. The ATPase activity in this system is implicated in releasing LPS from the inner membrane.

## Orthologs
* lipopolysaccharide export system ATP-binding protein (lptB, K06861): E. coli lptB

## History
* EC 7.5.2.5 created 2000 as EC 3.6.3.39, transferred 2018 to EC 7.5.2.5

## References
* Sperandeo P et al. Characterization of lptA and lptB, two essential genes implicated in lipopolysaccharide transport to the outer membrane of Escherichia coli. J Bacteriol 189:244-53 (2007) PMID:17056748
* Ruiz N et al. Identification of two inner-membrane proteins required for the transport of lipopolysaccharide to the outer membrane of Escherichia coli. Proc Natl Acad Sci U S A 105:5537-42 (2008) PMID:18375759
* Narita S and Tokuda H. Biochemical characterization of an ABC transporter LptBFGC complex required for the outer membrane sorting of lipopolysaccharides. FEBS Lett 583:2160-4 (2009) PMID:19500581
* Tran AX et al. Structure and functional analysis of LptC, a conserved membrane protein involved  in the lipopolysaccharide export pathway in Escherichia coli. J Biol Chem 285:33529-39 (2010) PMID:20720015
* Okuda S et al. Cytoplasmic ATP hydrolysis powers transport of lipopolysaccharide across the periplasm in E. coli. Science 338:1214-7 (2012) PMID:23138981
* Chng SS et al. Proteins required for lipopolysaccharide assembly in Escherichia coli form a transenvelope complex. Biochemistry 49:4565-7 (2010) PMID:20446753
